stigmasteryl 3-beta-D-glucoside + H2O = stigmasterol + D-glucose
Rhea reaction RHEA:62028

Left side:
- stigmasteryl 3-beta-D-glucoside [stigmasterol 3-O-β-D-glucoside]: CHEBI:68383; formula C35H58O6, charge 0; SMILES CC[C@H](/C=C/[C@@H](C)[C@H]1CC[C@H]2[C@@H]3CC=C4C[C@@H](O[C@@H]5O[C@H](CO)[C@@H](O)[C@H](O)[C@H]5O)CC[C@]4(C)[C@H]3CC[C@]12C)C(C)C
- H2O [water]: CHEBI:15377; formula H2O, charge 0; SMILES O
Right side:
- stigmasterol: CHEBI:28824; formula C29H48O, charge 0; SMILES CC[C@H](/C=C/[C@@H](C)[C@H]1CC[C@H]2[C@@H]3CC=C4C[C@@H](O)CC[C@]4(C)[C@H]3CC[C@]12C)C(C)C
- D-glucose [D-glucopyranose]: CHEBI:4167; formula C6H12O6, charge 0; SMILES OC[C@H]1OC(O)[C@H](O)[C@@H](O)[C@@H]1O
Reaction SMILES (left to right): [H][C@@]1(O[C@H]2CC[C@@]3(C)/C(=C\C[C@@]4([H])[C@]5([H])CC[C@]([H])([C@H](C)/C=C/[C@@H](CC)C(C)C)[C@@]5(C)CC[C@@]43[H])C2)O[C@H](CO)[C@@H](O)[C@H](O)[C@H]1O.[H]O[H]>>[H][C@@]12C/C=C3/C[C@@H](O)CC[C@]3(C)[C@@]1([H])CC[C@@]1(C)[C@@]2([H])CC[C@]1([H])[C@H](C)/C=C/[C@@H](CC)C(C)C.OC[C@H]1OC(O)[C@H](O)[C@@H](O)[C@@H]1O
Status: approved, chemically balanced.

Enzymes curated in Swiss-Prot (1 proteins, 1 organisms):
- Homo sapiens (Human): GBA1, Lysosomal acid glucosylceramidase (P04062; physiological direction left-to-right; experimental; PMID:39395789)

Literature: PMID:24265025, PMID:29468428, PMID:39395789
